Reaction: Cis-Myrist-7-Enoyl Coenzyme A + cholesterol = Cholesterol-Ester-7-Tetrade + CoA
Not balanced or not checked.

The same reaction in each source database:
- BiGG: Coenzyme A + Cholesterol-Ester-7-Tetrade = Chsterol c + Cis-Myrist-7-Enoyl Coenzyme A

Names: Acyl Coenzyme A:Cholesterol O-Acyltransferase

Source identifiers: BiGG HMR_3629
MetaNetX MNXR158723
